ASMT (Homo sapiens): relations recorded in Recon X
Pathway Commons derived these pairs by rule from the database's reactions. Any PMIDs belong to those reactions, and may not test the pair.

ASMT catalyses a step that follows the step catalysed by AANAT [PMID 7989373, 8397829, 8661026, 10722724, 20688166]; AOX1 [PMID 7989373, 8397829, 8574683, 11306106]; CYP27A1 [PMID 2403362, 7989373, 8397829, 8574683]; GAMT [PMID 2001229, 7989373, 8397829, 8574683]; MAT1A [PMID 7989373, 8397829, 8574683, 9175157, 10514445, 10644686 and 2 more]; MAT2A [PMID 7989373, 8397829, 8574683, 9175157, 10514445, 10644686 and 2 more]; MAT2B [PMID 7989373, 8397829, 8574683, 9175157, 10514445, 10644686 and 2 more].
ASMT catalyses a step that precedes the step catalysed by AHCY [PMID 2596825, 7989373, 8397829, 8574683, 9586999, 12590576 and 3 more]; CYP1A2 [PMID 8397829, 15616152, 20688166]; CYP1B1 [PMID 8397829, 15616152, 20688166]; CYP27A1 [PMID 2403362, 7989373, 8397829, 8574683]; CYP2C19 [PMID 8397829, 15616152, 20688166]; GAMT [PMID 2001229, 7989373, 8397829, 8574683]; IDO1 [PMID 4814344, 8397829].
ASMT controls consumption of (5-hydroxyindol-3-yl)acetic acid [PMID 7989373, 8397829, 8574683]; N-acetylserotonin [PMID 7989373, 8397829, 20688166]; S-adenosyl-L-methionine [PMID 7989373, 8397829, 8574683].
ASMT controls production of 5-methoxyindole-3-acetic acid [PMID 7989373, 8397829, 8574683]; S-adenosyl-L-homocysteine [PMID 7989373, 8397829, 8574683]; melatonin [PMID 7989373, 8397829, 20688166].